MNXR193430: reaction in the MetaNetX namespace

Reaction: 2-[(3Z)-indol-3-ylidene]acetate (MNXM1132482) + H2O2 (MNXM732620) = (indol-3-yl)acetate (MNXM383) + O2 (MNXM735438)
Mass and charge balanced.
Compounds:
- 2-[(3Z)-indol-3-ylidene]acetate (MNXM1132482; metacycM:CPD-23655), C10H6NO2, charge -1, SMILES O=C([O-])/C=C1\C=NC2=C1C=CC=C2
- H2O2 (MNXM732620; chebi:16240), H2O2, charge 0, SMILES [H]OO[H]
- (indol-3-yl)acetate (MNXM383; chebi:30854), C10H8NO2, charge -1, SMILES O=C([O-])CC1=CNC2=C1C=CC=C2
- O2 (MNXM735438; chebi:15379), O2, charge 0, SMILES O=O

The same reaction in each source database:
- MetaCyc RXN-21806: (indol-3-yl)acetate + dioxygen => 2-[(3Z)-indol-3-ylidene]acetate + hydrogen peroxide
